Organism: Escherichia coli O6:K15:H31 (strain 536 / UPEC)

Sub-pathway: S-adenosylmethioninamine from S-adenosyl-L-methionine
Step 1 of 1: S-adenosylmethionine decarboxylase proenzyme, gene speD (ECP_0127), UniProt Q0TLL4, EC 4.1.1.50
  S-adenosyl-L-methionine + H(+) = S-adenosyl 3-(methylsulfanyl)propylamine + CO2 [RHEA:15981]
  Cofactors: pyruvate
  Function: Catalyzes the decarboxylation of S-adenosylmethionine to S-adenosylmethioninamine (dcAdoMet), the propylamine donor required for the synthesis of the polyamines spermine and spermidine from the diamine putrescine.
  Evidence for the pathway: by sequence model

Pathway: S-adenosylmethioninamine biosynthesis (amine and polyamine biosynthesis) in Escherichia coli O6:K15:H31 (strain 536 / UPEC).
